Organism: Escherichia coli
Category: Metabolite Pathway / Metabolic

## Description
Curcumin is metabolized by being reduced through a NADPH dependent curcumin reductase resulting in a dihydrocurcumin. This compound is then reduced again through a NADPH-dependent dihydrocurcumin reductase resulting in a tetrahydrocurcumin. It is not know yet how this compound enters E.coli

## Reactions and transport
1. Hydrogen Ion + NADPH + Curcumin => NADP + Dihydrocurcumin; catalysed by NADPH-dependent curcumin/dihydrocurcumin reductase (curA); EC 1.3.1.n3
2. Hydrogen Ion + NADPH + Dihydrocurcumin => NADP + Tetrahydrocurcumin; catalysed by NADPH-dependent curcumin/dihydrocurcumin reductase (curA)

## Proteins
NADPH-dependent curcumin/dihydrocurcumin reductase (curA, P76113)

## Metabolites
Curcumin; Dihydrocurcumin; Hydrogen Ion; NADP; NADPH; Tetrahydrocurcumin

## References
PMID 21467222, PMID 9097039, PMID 9278503, PMID 16738553

Pathway: Curcumin Degradation (SMP0001910, PW001896)